Organism: Homo sapiens

Subunits
Proto-oncogene c-Fos (FOS, UniProt P01100). Nuclear phosphoprotein which forms a tight but non-covalently linked complex with the JUN/AP-1 transcription factor. In the heterodimer, FOS and JUN/AP-1 basic regions each seems to interact with symmetrical DNA half sites. On TGF-beta activation, forms a multimeric SMAD3/SMAD4/JUN/FOS complex at the AP1/SMAD-binding site to regulate TGF-beta-mediated signaling. Has a critical function in regulating the development of cells destined to form and maintain the skeleton. It is thought to have an important role in signal transduction, cell proliferation and differentiation. In growing cells, activates phospholipid synthesis, possibly by activating CDS1 and PI4K2A. This activity requires Tyr-dephosphorylation and association with the endoplasmic reticulum.
Transcription factor AP-1 (JUN, UniProt P05412). Transcription factor that recognizes and binds to the enhancer heptamer motif 5'-TGA[CG]TCA-3'. Promotes activity of NR5A1 when phosphorylated by HIPK3 leading to increased steroidogenic gene expression upon cAMP signaling pathway stimulation. Involved in activated KRAS-mediated transcriptional activation of USP28 in colorectal cancer (CRC) cells (PubMed:24623306). Binds to the USP28 promoter in colorectal cancer (CRC) cells (PubMed:24623306).
Nuclear factor of activated T-cells, cytoplasmic 2 (NFATC2, UniProt Q13469). Plays a role in the inducible expression of cytokine genes in T-cells, especially in the induction of the IL-2, IL-3, IL-4, TNF-alpha or GM-CSF

Enzyme or complex: NFAT-JUN-FOS DNA-protein complex